Malondialdehyde
Xenopus laevis, Comparative Toxicogenomics Database, MeSH D008315

Effects on cell and tissue processes:
- [triadimefon affects lipid catabolic process] which results in increased abundance of Malondialdehyde (PMID 32603964)
- [triadimefon affects lipid catabolic process] which results in increased abundance of Malondialdehyde, in Blood (PMID 31743868)
- [triadimefon metabolite affects lipid catabolic process] which results in increased abundance of Malondialdehyde, in Blood (PMID 31743868)
- [2-(4-(6-chloro-1,3-benzoxazol-2-yloxy)phenoxy)-2'-fluoro-N-methylpropionanilide results in increased lipid oxidation] which results in increased abundance of Malondialdehyde (PMID 34126306)
- [bifenthrin results in increased lipid oxidation] which results in increased abundance of Malondialdehyde, in Tissues (PMID 31276910)
